Pathway figure: Model figure for B-RAF inhibitor-mediated activation of the C-RAF/MEK/ERK pathway in non-mutant B-RAF melanoma cells
Paper: The Wrath of RAFs: Rogue Behavior of B-RAF Kinase Inhibitors. Fred M. Kaplan, et al. J Invest Dermatol. 2010 Nov;130(11):2669-2671. PMC6550481, Figure 1
Automatic matches of the figure's words to Homo sapiens gene names (unchecked): MAPK3, MAP2K2, MAPK1, MAP2K1, BRAF, ARAF, RAF1, NRAS, HRAS, KRAS

Caption: In wild-type and mutant N-RAS cells, B-RAF and C-RAF are recruited to the plasma membrane and associate with activated RAS (RAS-GTP). Formation of B-RAF/C-RAF heterodimers or C-RAF/C-RAF homodimers leads to activation of the MEK/ERK1/2 pathway. Treatment with ATP-competitive RAF inhibitors promotes the formation of RAF dimers. In one scenario, binding of the RAF inhibitor to B-RAF leads to the formation of B-RAF/C-RAF heterodimers that contains an inactivated B-RAF and a hyperactivated C-RAF. In the second scenario, binding of the RAF inhibitor to C-RAF results in the formation of C-RAF/C-RAF homodimers that contain one inactivated C-RAF and one hyperactivated C-RAF. In either scenario, MEK/ERK1/2 signaling is hyperactivated. We note that some experiments with PLX4032/4720 indicate RAS-independent mechanisms of activation, adding further complexity to this model.
